# dimethyl sulfide:cytochrome c2 reductase
EC 1.8.2.4
Class: Oxidoreductases > Acting on a sulfur group of donors > With a cytochrome as acceptor
Systematic name: dimethyl sulfide:cytochrome-c2 oxidoreductase
Also called: Ddh (gene name)

## Reaction
* dimethyl sulfide + 2 ferricytochrome c2 + H2O = dimethyl sulfoxide + 2 ferrocytochrome c2 + 2 H+

## Reactions in KEGG
* Dimethyl sulfide + 2 Ferricytochrome c2 + H2O <=> Dimethyl sulfoxide + 2 Ferrocytochrome c2 + 2 H+ (R09500)

## Substrates
* dimethyl sulfide; ferricytochrome c2; H2O

## Products
* dimethyl sulfoxide; ferrocytochrome c2; H+

## Pathways
* Sulfur metabolism (map00920)
* Metabolic pathways (map01100)
* Microbial metabolism in diverse environments (map01120)

## Comment
* The enzyme from the bacterium Rhodovulum sulfidophilum binds molybdopterin guanine dinucleotide, heme b and [4Fe-4S] clusters.

## Orthologs
* dimethylsulfide dehydrogenase subunit alpha (ddhA, K16964)

## History
* EC 1.8.2.4 created 2011

## References
* Hanlon SP et al. Dimethylsulfide:acceptor oxidoreductase from Rhodobacter sulfidophilus. The purified enzyme contains b-type haem and a pterin molybdenum cofactor. Eur J Biochem 239:391-6 (1996) PMID:8706745
* McDevitt CA et al. Molecular analysis of dimethyl sulphide dehydrogenase from Rhodovulum sulfidophilum: its place in the dimethyl sulphoxide reductase family of microbial molybdopterin-containing enzymes. Mol Microbiol 44:1575-87 (2002) PMID:12067345
